Left side:
- apigenin 7-O-beta-D-glucoside [apigenin 7-O-β-D-glucoside(1−)]: CHEBI:77722; formula C21H19O10, charge -1; SMILES O=c1cc(-c2ccc(O)cc2)oc2cc(O[C@@H]3O[C@H](CO)[C@@H](O)[C@H](O)[C@H]3O)cc([O-])c12
- malonyl-CoA [malonyl-CoA(5−)]: CHEBI:57384; formula C24H33N7O19P3S, charge -5; SMILES CC(C)(COP(=O)([O-])OP(=O)([O-])OC[C@H]1O[C@@H](n2cnc3c(N)ncnc32)[C@H](O)[C@@H]1OP(=O)([O-])[O-])[C@@H](O)C(=O)NCCC(=O)NCCSC(=O)CC(=O)[O-]
Right side:
- apigenin 7-O-(6-O-malonyl-beta-D-glucoside) [apigenin 7-O-(6-O-malonyl-β-D-glucoside)(2−)]: CHEBI:169949; formula C24H20O13, charge -2; SMILES O=C([O-])CC(=O)OC[C@H]1O[C@@H](Oc2cc([O-])c3c(=O)cc(-c4ccc(O)cc4)oc3c2)[C@H](O)[C@@H](O)[C@@H]1O
- CoA [coenzyme A(4−)]: CHEBI:57287; formula C21H32N7O16P3S, charge -4; SMILES CC(C)(COP(=O)([O-])OP(=O)([O-])OC[C@H]1O[C@@H](n2cnc3c(N)ncnc32)[C@H](O)[C@@H]1OP(=O)([O-])[O-])[C@@H](O)C(=O)NCCC(=O)NCCS
Reaction SMILES (left to right): O=C1C=C(C2=CC=C(O)C=C2)OC2=C1C([O-])=CC(O[C@@H]1O[C@H](CO)[C@@H](O)[C@H](O)[C@H]1O)=C2.CC(C)(COP(=O)([O-])OP(=O)([O-])OC[C@H]1O[C@@H](N2C=NC3=C2N=CN=C3N)[C@H](O)[C@@H]1OP(=O)([O-])[O-])[C@@H](O)C(=O)NCCC(=O)NCCSC(=O)CC(=O)[O-]>>O=C([O-])CC(=O)OC[C@H]1O[C@@H](OC2=C\C([O-])=C3\C(=O)C=C(C4=CC=C(O)C=C4)O\C3=C\2)[C@H](O)[C@@H](O)[C@@H]1O.CC(C)(COP(=O)([O-])OP(=O)([O-])OC[C@H]1O[C@@H](N2C=NC3=C2N=CN=C3N)[C@H](O)[C@@H]1OP(=O)([O-])[O-])[C@@H](O)C(=O)NCCC(=O)NCCS
Status: approved, chemically balanced.

Enzymes curated in Swiss-Prot (1 proteins, 1 organisms):
- Bemisia tabaci (Sweetpotato whitefly) (Aleurodes tabaci): MAT1, Phenolic glucoside malonyltransferase 1 (P0DUQ3; physiological direction left-to-right; experimental; PMID:33770502)

Literature: PMID:33770502

These participants make up RHEA:67348: apigenin 7-O-beta-D-glucoside + malonyl-CoA = apigenin 7-O-(6-O-malonyl-beta-D-glucoside) + CoA
